MPO
Organism: Homo sapiens

Complexes listed under this subunit:
MPO x4 [PDB; PDB:1cxp, PDB:3f9p, PDB:6wy7, PDB:7lag, PDB:4dl1, PDB:1myp, PDB:5qj3, PDB:7lae]